SBML model, repository wikipathways/SARS-CoV-2-WikiPathways: WP5145

Publication: PMID 34519429

This pathway summarizes the structural relationships (mimicking or hijacking) between COVID-19 (SARS-CoV-2) viral proteins and human proteins.


Species
- ACE2: symbol species_0; initial 0; UniProt Q9BYF1 ACE2
- UPF2: symbol species_1; initial 0; UniProt Q9HAU5 UPF2
- Nsp1: symbol species_2; initial 0
- Orf3a: symbol species_3; initial 0; UniProt P0DTC6
- UBC: symbol species_4; initial 0; UniProt P0CG48 UBC
- MPP5: symbol species_5; initial 0; UniProt Q8N3R9 PALS1
- 40S: symbol species_6; initial 0
- PARP14: symbol species_7; initial 0; UniProt Q460N5 PARP14
- IGHMBP2: symbol species_8; initial 0; UniProt P38935 IGHMBP2
- NLRP12: symbol species_9; initial 0; UniProt P59046 NLRP12
- UBB: symbol species_10; initial 0; UniProt P0CG47 UBB
- 43S: symbol species_11; initial 0
- NRP1: symbol species_12; initial 0; UniProt O14786 NRP1
- CMTR1: symbol species_13; initial 0; UniProt Q8N1G2 CMTR1
- Nsp13: symbol species_14; initial 0
- PAIP1: symbol species_15; initial 0; UniProt Q9H074 PAIP1
- 80S: symbol species_16; initial 0
- TAB1: symbol species_17; initial 0; UniProt Q15750 TAB1
- Nsp3: symbol species_18; initial 0
- PARP9: symbol species_19; initial 0; UniProt Q8IXQ6 PARP9
- ISG15: symbol species_20; initial 0; UniProt P05161 ISG15
- MACROD1: symbol species_21; initial 0; UniProt Q9BQ69 MACROD1
- UPF1: symbol species_22; initial 0; UniProt Q92900 UPF1
- MRM2: symbol species_23; initial 0; UniProt Q9UI43 MRM2
- Nsp5: symbol species_24; initial 0
- AQR: symbol species_25; initial 0; UniProt O60306 AQR
- TOMM70: symbol species_26; initial 0; UniProt O94826 TOMM70
- APOA1: symbol species_27; initial 0; UniProt P02647 APOA1
- MACROH2A1: symbol species_28; initial 0; UniProt Q9P0M6 MACROH2A2
- SLC6A19: symbol species_29; initial 0; UniProt Q695T7 SLC6A19
- MACROH2A1: symbol species_30; initial 0; UniProt O75367 MACROH2A1
- Orf9B: symbol species_31; initial 0; UniProt P0DTD2
- Spike: symbol species_32; initial 0; UniProt P0DTC2 S
- E: symbol species_33; initial 0; UniProt P0DTC4 E
- MACROD2: symbol species_34; initial 0; UniProt A1Z1Q3 MACROD2
- UBA52: symbol species_35; initial 0; UniProt P62987 UBA52
- Nsp16: symbol species_36; initial 0
- GDAP2: symbol species_37; initial 0; UniProt Q9NXN4 GDAP2
- PF-07321332 (Pfizer PAXLOVID): symbol species_38; initial 0

Reactions
1. idfbff0a88 (biochemical reaction): ACE2 => SLC6A19
   PMID 34519429
2. ida1fdb6f3 (biochemical reaction): Nsp1 => 43S
   PMID 34519429
3. id1b34dc8 (biochemical reaction): Nsp1 => 80S
   PMID 34519429
4. id9c4f9726 (biochemical reaction): Nsp3 => UBC
   PMID 34519429
5. idce4dd064 (biochemical reaction): Nsp3 => GDAP2
   PMID 34519429
6. id43ac5041 (biochemical reaction): Nsp16 => MRM2
   PMID 34519429
7. id6fa171ec (biochemical reaction): Nsp3 => PARP14
   PMID 34519429
8. id2ec68abc (biochemical reaction): Orf3a => APOA1
   PMID 34519429
9. idbb46518 (biochemical reaction): Nsp1 => 40S
   PMID 34519429
   hijacks
10. id9a703194 (biochemical reaction): Spike => NRP1
   PMID 34519429
11. id4a6d0ed4 (biochemical reaction): Spike => ACE2
   PMID 34519429
12. id3530b916 (biochemical reaction): Nsp5 => TAB1
   PMID 33372854
13. id8a5ff58f (biochemical reaction): Nsp3 => ISG15
   PMID 34519429
14. iddf395a60 (biochemical reaction): Orf9B => TOMM70
   PMID 34519429
15. idfb6970e2 (biochemical reaction): UPF1 => UPF2
   PMID 34519429
16. idaa627eba (biochemical reaction): Nsp3 => MACROD1
   PMID 34519429
17. id58a990df (biochemical reaction): Nsp16 => CMTR1
   PMID 34519429
18. idc1ddcb8d (biochemical reaction): Nsp3 => MACROD2
   PMID 34519429
19. idd3ea562f (biochemical reaction): Nsp3 => MACROH2A1 (species_30)
   PMID 34519429
20. id5eee3adf (biochemical reaction): Nsp13 => IGHMBP2
   PMID 34519429
21. id66041830 (biochemical reaction): Nsp13 => UPF1
22. id4e00a894 (biochemical reaction): E => MPP5
   PMID 34519429
23. id1b5dcfbc (biochemical reaction): Nsp3 => UBA52
   PMID 34519429
24. id4b0190a8 (biochemical reaction): Nsp3 => MACROH2A1 (species_28)
   PMID 34519429
25. id6003e92e (biochemical reaction): Nsp5 => NLRP12
   PMID 33372854
26. id6863394 (biochemical reaction): Nsp3 => PARP9
   PMID 34519429
27. id17c744dd (biochemical reaction): Nsp3 => UBB
   PMID 34519429
28. idb79fa38f (biochemical reaction): Nsp13 => AQR
   PMID 34519429
29. idf18bb31d: PF-07321332 (Pfizer PAXLOVID) => Nsp5
   PMID 34502033
30. id9a41f5a1 (biochemical reaction): Nsp3 => PAIP1
   PMID 34519429
   hijacks